Kinetic measurements of one enzymatic reaction
Lactobacillus confusus: With NAD(+) or NADP(+) as acceptor (EC 1.1.1), P14295. Source: Modified substrate specificity of L-hydroxyisocaproate dehydrogenase derived from structure-based protein engineering (PMID 9153075).
  forward direction; rate law Michaelis-Menten; pH 7, 30 °C; concentration(NADH) 0.00024 M, kcat 52 s^-1, concentration(Keto-tert-leucine) 2e-06 to 0.02 M, kcat/Km(Keto-tert-leucine) 1.33e+05 M^-1 s^-1
  forward direction

Reaction: NADH + H+ + Keto-tert-leucine <-> NAD+ + 2-Hydroxy-3,3-dimethylbutanoate (SABIO-RK)